MNXR198622: Enoyl coa hydratasealdolase

Reaction: acetyl-CoA + 4 H(+) + vanillin = feruloyl-CoA + H2O
Mass and charge balanced.
EC numbers: 4.1.2.41 (Transferred entry: 4.1.2.61)

The same reaction in each source database:
- BiGG FCOAHA (Enoyl coa hydratasealdolase): Acetyl-CoA + Vanillin = H2O H2O + Feruloyl-CoA
